Thermodynamics of the reactions of superoxide dismutase (EC 1.15.1.1), NIST TECRDB

2 O2- + 2 H+ = O2 + H2O2
  98LIA/QU Method: calorimetry.
  - T 298.15 K, pH 8, rating B